# PRIM2
Type: protein
Organism: Homo sapiens
Identifier: P49643
Protein name: DNA primase large subunit

Curated causal relations that act on it:
1. iron-sulfur cluster (small molecule) up-regulates the activity of PRIM2 by chemical activation.
  Evidence (PMID 26083061): Human DNA primase, are Fe-S proteins. The loss of an iron-sulfur cluster in RAD3 helicase results in a failure to unwind DNA1
2. clofarabine (chemical) down-regulates the activity of PRIM2 by chemical inhibition.
  Evidence (PMID 1707752; Homo sapiens): Effects of 2-Chloro-9-(2-deoxy-2-fluoro-β-d-arabinofuranosyl)adenine on K562 Cellular Metabolism and the Inhibition of Human Ribonucleotide Reductase and DNA Polymerases by Its 5′-Triphosphate.The effect of Cl-F-ara-ATP on human DNA polymerases alpha, beta, and gamma isolated from K562 cells grown in culture was determined and compared with those of Cl-dATP and 9-beta-D-arabinofuranosyl-2-fluoroadenine triphosphate (F-ara-ATP). Cl-F-ara-ATP was a potent inhibitor of DNA polymerase alpha.Cl-F-ara-ATP was not a potent inhibitor of DNA polymerase beta, DNA polymerase gamma, or DNA primase.